EC 1.1.1.157: 3-hydroxybutyryl-CoA dehydrogenase

Reaction catalysed:
- (3S)-3-hydroxybutanoyl-CoA + NADP(+) = acetoacetyl-CoA + NADPH + H(+)
Other names: beta-hydroxybutyryl-CoA dehydrogenase; BHBD
Class: Oxidoreductases (EC 1.-.-.-) > Acting on the CH-OH group of donors (EC 1.1.-.-) > With NAD(+) or NADP(+) as acceptor (EC 1.1.1.-)
Rhea reactions: (3S)-3-hydroxybutanoyl-CoA + NADP(+) = acetoacetyl-CoA + NADPH + H(+) (RHEA:16197)
Pathways recorded on its proteins:
- Lipid metabolism; butanoate metabolism (9)

Swiss-Prot proteins (9 in 9 organisms):
- Bacillus subtilis (strain 168): mmgB (P45856)
- Bradyrhizobium diazoefficiens (strain JCM 10833 / BCRC 13528 / IAM 13628 / NBRC 14792 / USDA 110): hbdA (Q45223)
- Clostridioides difficile (Peptoclostridium difficile): hbd (P45364)
- Clostridium acetobutylicum (strain ATCC 824 / DSM 792 / JCM 1419 / IAM 19013 / LMG 5710 / NBRC 13948 / NRRL B-527 / VKM B-1787 / 2291 / W): hbd (P52041)
- Clostridium pasteurianum: hbd (P81343)
- Deinococcus radiodurans (strain ATCC 13939 / DSM 20539 / JCM 16871 / CCUG 27074 / LMG 4051 / NBRC 15346 / NCIMB 9279 / VKM B-1422 / R1): hbd (Q9RVG1)
- Mycobacterium tuberculosis (strain ATCC 25618 / H37Rv): fadB2 (P9WNP7)
- Mycobacterium tuberculosis (strain CDC 1551 / Oshkosh): fadB2 (P9WNP6)
- Thermoanaerobacterium thermosaccharolyticum (strain ATCC 7956 / DSM 571 / NCIMB 9385 / NCA 3814 / NCTC 13789 / WDCM 00135 / 2032) (Clostridium thermosaccharolyticum): hbd (P77851)
